MNXR140127: peptidylglycine monooxygenase

Reaction: 2 monodehydro-L-ascorbate radical + a [protein] C-terminal (2S)-2-hydroxyglycine + H2O = a [protein] C-terminal glycine + 2 L-ascorbate + O2
Not balanced or not checked.
Compounds:
- monodehydro-L-ascorbate radical (MNXM1106976; chebi:59513), C6H6O6, charge -1, SMILES [O]C1=C([O-])C(=O)O[C@@H]1[C@@H](O)CO
- a [protein] C-terminal (2S)-2-hydroxyglycine (MNXM20380; metacycM:CPD-8528), C2H3NO3*, charge -1, SMILES [*]N[C@@H](O)C(=O)[O-]
- H2O (WATER; mnx:WATER), H2O, charge 0, SMILES [H]O[H]
- a [protein] C-terminal glycine (MNXM19734; metacycM:Peptide-C-terminal-Glycines), C2H3NO2*, charge -1, SMILES [*]NCC(=O)[O-]
- L-ascorbate (MNXM727871; chebi:38290), C6H7O6, charge -1, SMILES O=C1O[C@H]([C@@H](O)CO)C([O-])=C1O
- O2 (MNXM735438; chebi:15379), O2, charge 0, SMILES O=O
EC numbers: 1.14.17.3 (peptidylglycine monooxygenase)

The same reaction in each source database:
- MetaCyc PEPTIDYLGLYCINE-MONOOXYGENASE-RXN: a [protein] C-terminal glycine + dioxygen + 2 L-ascorbate + 2 H+ => a [protein] C-terminal (2S)-2-hydroxyglycine + 2 monodehydroascorbate radical + H2O
